Pathway figure: Pharmacological approaches to the hypoxia pathway
Paper: EGLN1 (PHD2) role in tumor microenvironment: insights for therapeutic targeting. Giulio Verna, et al. Exp Mol Med. 2025 Dec;57(12). PMC12800280, F7

Caption: Several PHD enzymes inhibitors such as roxadustat, daprodustat and vadadustat have been developed for the treatment of anemia. Belzutifan is a small molecule specifically inhibiting the dimerization of HIF-2α with HIF-β. Inhibitors of the HIF transcriptional target VEGF have been used for more than 20 years for cancer treatment. Created in https://BioRender.com
